Protein: DDX21 (DExD-box helicase 21)
Organism: Homo sapiens
Source: PhosphoSitePlus regulatory sites
Protein type: EC 3.6.4.13; Helicase; Nucleolus; RNA processing; RNA-binding
UniProt: Q9NR30

Modified sites with a known effect (4):
- K18 acetylation: LESDTAMkKGETLRK | function: enzymatic activity, inhibited | process: transcription, inhibited | note: Inhibits DDX21 helicase activity, impairs genomic stability, R-loop mediated stalling of RNA polymerase | PMID 28790157
- K137 acetylation: PKKMKKEkEMNGETR | function: enzymatic activity, inhibited | process: transcription, inhibited | note: Inhibits DDX21 helicase activity, impairs genomic stability, R-loop mediated stalling of RNA polymerase | PMID 28790157
- S171 phosphorylation: SEAASEEsNSEIEQE | function: intracellular localization | process: RNA splicing, inhibited | PMID 18703060
- K600 acetylation: HFKQSAEkLIEEKGA | function: enzymatic activity, inhibited | process: transcription, inhibited | note: Inhibits DDX21 helicase activity, impairs genomic stability, R-loop mediated stalling of RNA polymerase | PMID 28790157
